MNXR116335: RXN-10120.c

Reaction: 4-chloro-2-fluoromuconate + H(+) = 3-chloro-6-fluorocatechol + O2
Mass and charge balanced.
Compounds:
- 4-chloro-2-fluoromuconate (MNXM10179; metacycM:CPD-10882), C6H2ClFO4, charge -2, SMILES O=C([O-])/C=C(Cl)\C=C(\F)C(=O)[O-]
- H(+) (MNXM1; mnx:PROTON), H, charge 1, SMILES [H+]
- 3-chloro-6-fluorocatechol (MNXM14533; metacycM:CPD-10877), C6H3ClFO2, charge -1, SMILES [O-]C1=C(O)C(F)=CC=C1Cl
- O2 (MNXM735438; chebi:15379), O2, charge 0, SMILES O=O
EC numbers: 1.13.11.M6

The same reaction in each source database:
- MetaCyc RXN-10120: 3-chloro-6-fluorocatechol + dioxygen => 4-chloro-2-fluoromuconate + H+
- ModelSEED rxn20869 (RXN-10120.c): O2 + 3-chloro-6-fluorocatechol = 2 H+ + 4-chloro-2-fluoromuconate
